6-aminohexanoate:2-oxogutarate aminotransferase
KEGG reaction R05507

[Equation]
6-Aminohexanoate + 2-Oxoglutarate <=> Adipate semialdehyde + L-Glutamate

[Compounds]
* L-Glutamate (C00025, C5H9NO4)
* 2-Oxoglutarate (C00026, C5H6O5)
* 6-Aminohexanoate (C02378, C6H13NO2)
* Adipate semialdehyde (C06102, C6H10O3)

[Substrate-product pairs]
* L-Glutamate / 2-Oxoglutarate (RC00006)
* 6-Aminohexanoate / Adipate semialdehyde (RC00062)

[Pathways]
* Caprolactam degradation (map00930)
* Metabolic pathways (map01100)
* Microbial metabolism in diverse environments (map01120)

[Enzymes]
* 6-aminohexanoate aminotransferase (EC 2.6.1.116)

[Cross-references]
* RHEA: 58203
